MNXR131407: Aminotransferase

Reaction: (S)-3-methyl-2-oxopentanoate (MNXM1363845) + L-methionine (MNXM738804) = 4-methylsulfanyl-2-oxobutanoate (MNXM276) + L-isoleucine (MNXM728337)
Mass and charge balanced.
Compounds:
- (S)-3-methyl-2-oxopentanoate (MNXM1363845; chebi:35146), C6H9O3, charge -1, SMILES CC[C@H](C)C(=O)C(=O)[O-]
- L-methionine (MNXM738804; chebi:57844), C5H11NO2S, charge 0, SMILES CSCC[C@H]([NH3+])C(=O)[O-]
- 4-methylsulfanyl-2-oxobutanoate (MNXM276; chebi:16723), C5H7O3S, charge -1, SMILES CSCCC(=O)C(=O)[O-]
- L-isoleucine (MNXM728337; chebi:58045), C6H13NO2, charge 0, SMILES CC[C@H](C)[C@H]([NH3+])C(=O)[O-]
EC numbers: 2.6.1.42 (branched-chain-amino-acid transaminase)

The same reaction in each source database:
- SABIO-RK 12603: L-Isoleucine + 4-Methylthio-2-oxobutanoate = Methionine + (S)-3-Methyl-2-oxopentanoate
- ModelSEED rxn11347 (Aminotransferase; rll_586): L-Methionine + 3MOP = L-Isoleucine + 4-methylthio 2-oxobutyrate
